Herpes Simplex Virus 1 Infection of Neuronal and Non-Neuronal Cells Elicits Specific Innate Immune Responses and Immune Evasion Mechanisms
Herpes Simplex Virus 1 Infection of Neuronal and Non-Neuronal Cells Elicits Specific Innate Immune Responses and Immune Evasion Mechanisms. Amanda L. Verzosa, et al. Front Immunol. 2021;12:644664. PMC8201405, F4

cGAS–STING. (A) 1) cGAS binds cytosolic dsDNA and they form a dimer. The cGAS–dsDNA dimer catalyzes the production of cGAMP, a ligand and secondary messenger for STING. 2) STING binds cGAMP and is ubiquitinated by TRIM56, inducing STING dimerization and translocation from the ER to the golgi. STING is then further ubiquitinated by TRIM32, allowing TBK1 to bind the complex. 3A) STING relocation to the golgi complex can activate autophagy in a pathway that is separate from the activation of IFN–related genes. 3B) TBK1 binding to STING triggers STING phosphorylation of S365 and the binding and activation of IRF3. Subsequently, IRF3 translocates to the nucleus and activates the transcription of IFN–1 and Interferon Stimulatory Genes (ISG). (B) HSV–1 has developed several mechanisms to sabotage cGAS-STING signaling. 1) Viral proteins UL41 and VP22 interact with cGAS, preventing the synthesis of cGAMP. 2) UL46 acts on TBK1 and prevents autophagy induction.

Automatic matches of the figure's words to Homo sapiens gene names (unchecked): CGAS, TRIM32, IRF3, TBK1
